MNXR206255: reaction in the MetaNetX namespace

Reaction: 1-Dihomo-Linolenoylglycerophosphocholine (20:3, Delta 8, 11, 14), Lysopc A C20:3 (MNXM1560708) [side 1] + H(+) (MNXM1) [side 2] + ADP (MNXM40333) [side 2] + phosphate (MNXM9) [side 2] = 1-Dihomo-Linolenoylglycerophosphocholine (20:3, Delta 8, 11, 14), Lysopc A C20:3 (MNXM1560708) [side 2] + ATP (MNXM3) [side 2] + H2O (WATER) [side 2]
Mass and charge balanced. Transport between compartments.
Compounds:
- 1-Dihomo-Linolenoylglycerophosphocholine (20:3, Delta 8, 11, 14), Lysopc A C20:3 (MNXM1560708; vmhM:pcholn203_hs), C28H53NO7P, charge 1, SMILES CCCCCC=CCC=CCC=CCCCCCCC(=O)OCC(O)COP(=O)(O)OCC[N+](C)(C)C
- H(+) (MNXM1; mnx:PROTON), H, charge 1, SMILES [H+]
- ADP (MNXM40333; chebi:456216), C10H12N5O10P2, charge -3, SMILES NC1=NC=NC2=C1N=CN2[C@@H]1O[C@H](COP(=O)([O-])OP(=O)([O-])[O-])[C@@H](O)[C@H]1O
- phosphate (MNXM9; chebi:43474), HO4P, charge -2, SMILES [H]OP(=O)([O-])[O-]
- ATP (MNXM3; chebi:30616), C10H12N5O13P3, charge -4, SMILES NC1=NC=NC2=C1N=CN2[C@@H]1O[C@H](COP(=O)([O-])OP(=O)([O-])OP(=O)([O-])[O-])[C@@H](O)[C@H]1O
- H2O (WATER; mnx:WATER), H2O, charge 0, SMILES [H]O[H]

The same reaction in each source database:
- VMH PCHOLN203_HSABCt: Water [cytosol] + ATP [cytosol] + 1-Dihomo-Linolenoylglycerophosphocholine (20:3, Delta 8, 11, 14), Lysopc A C20:3 [cytosol] => h [cytosol] + ADP [cytosol] + hydrogenphosphate [cytosol] + 1-Dihomo-Linolenoylglycerophosphocholine (20:3, Delta 8, 11, 14), Lysopc A C20:3 [extracellular]
